usp16l (ZFIN:ZDB-GENE-101007-6)
GO-CAM causal activity model. Organism: Danio rerio.

Annotated activities:
- ZDB-GENE-101007-6 acts causally upstream of or within central nervous system morphogenesis [PMID 20040115]